Hypoparathyroidism with sensorineural deafness and renal dysplasia
KEGG disease H01271
Also called: HDR syndrome; Barakat syndrome
Category: Congenital malformation

Hypoparathyroidism with sensorineural deafness and renal dysplasia (HDR syndrome) is a DiGeorge-like phenotype that includes hypoparathyroidism, heart defects, immune deficiency, deafness and renal malformations. It has been reported that mutations in GATA3 cause HDR syndrome.

## Genes
  GATA3 (GATA binding protein 3)

## Pathways
  Th1 and Th2 cell differentiation (hsa04658)
  Th17 cell differentiation (hsa04659)
  Parathyroid hormone synthesis, secretion and action (hsa04928)

## Classification
  Human diseases in ICD-11 classification > 20 Developmental anomalies > Multiple developmental anomalies or syndromes > LD27  Syndromes with skin or mucosal anomalies as a major feature

## Comment
  DiGeorge syndrome is described in H01524. [DS:H01524]

## Cross-references
  ICD-11: LD27.0Y
  MeSH: C537907
  OMIM: 146255

## References
  Muroya K et al. GATA3 abnormalities and the phenotypic spectrum of HDR syndrome. J Med Genet 38:374-80 (2001) doi:10.1136/jmg.38.6.374
  Van Esch H et al. GATA3 haplo-insufficiency causes human HDR syndrome. Nature 406:419-22 (2000) doi:10.1038/35019088
